# NR1H2-PPARD complex

Organism: Homo sapiens
Source: CORUM
Cell line: in vitro
Purification: surface plasmon resonance
Reference: PMID 15722453

LXRs are nuclear receptors that regulate the metabolisms of several important lipids, including cholesterol and bile acids. PPARdelta may work as a wide-spread regulator in fat burning and is probably be used as a potential target in the treatment of obesity and related disorders.

Subunits (2):
- PPARD (peroxisome proliferator activated receptor delta): Peroxisome proliferator-activated receptor delta
- NR1H2 (nuclear receptor subfamily 1 group H member 2): Oxysterols receptor LXR-beta

Synonyms: LXRbeta-NR1C2 complex
Functions: regulation of DNA-templated transcription; response to progesterone; cellular response to hormone stimulus
